Organism: Streptococcus agalactiae 2603V/R
EC: 2.1.3.3
Specific function: Reversibly catalyzes the transfer of the carbamoyl group from carbamoyl phosphate (CP) to the N(epsilon) atom of ornithine (ORN) to produce L-citrulline.
Domains: OTCace (PF00185), OTCace_N (PF02729)

Pathways
Arginine biosynthesis (map00220); Biosynthesis of amino acids (map01230); Biosynthesis of secondary metabolites (map01110); L-arginine degradation via ADI pathway

Associated metabolites
Carbamoyl

Gene Ontology
Biological process: arginine catabolic process to ornithine; arginine deiminase pathway
Cellular component: cytoplasm
Molecular function: amino acid binding; ornithine carbamoyltransferase activity

References
PMID 12200547

Protein: Ornithine carbamoyltransferase 1, catabolic (gene ARCB1, UniProt P65604, HMDBP12565); also called OTCase 1